Xanthine dehydrogenase molybdenum-binding subunit (xdhA, b2866, UniProt Q46799)

Organism: Escherichia coli K-12 MG1655
EC: 1.17.1.4
General function: Involved in oxidoreductase activity
Specific function: Presumed to be a dehydrogenase, but possibly an oxidase. Participates in limited purine salvage (requires aspartate) but does not support aerobic growth on purines as the sole carbon source (purine catabolism). Deletion results in increased adenine sensitivity, suggesting that this protein contributes to the conversion of adenine to guanine nucleotides during purine salvage

Reactions
Xanthine + NAD + Water => Uric acid + NADH

Pathways
adenosine nucleotides degradation (PW002091)

Metabolites
Hydrogen ion; Hypoxanthine; NAD; NADH; Uric acid; Water; Xanthine

Gene Ontology
Function: catalytic activity; oxidoreductase activity
Process: metabolic process; oxidation reduction

References
PMID 9278503, PMID 16738553, PMID 10986234